MNXR122522: benzoyl-CoA:3'-N-debenzoyltaxol 3'-N-benzoyltransferase

Reaction: benzoyl-CoA (MNXM1363941) + 3'-N-debenzoyltaxol (MNXM3067) = paclitaxel (MNXM162590) + H(+) (MNXM1) + CoA (MNXM727276)
Mass and charge balanced.
EC numbers: 2.3.1; 2.3.1.-; 2.3.1.321 (3'-N-debenzoyltaxol N-benzoyltransferase)

The same reaction in each source database:
- KEGG R08171 (benzoyl-CoA:3'-N-debenzoyltaxol 3'-N-benzoyltransferase): 3'-N-Debenzoyltaxol + Benzoyl-CoA <=> Paclitaxel + CoA
- MetaCyc RXN-8859: N-debenzoyl-(3'-RS)-taxol + benzoyl-CoA => H+ + taxol + coenzyme A
- Rhea 33687: 3'-N-debenzoyltaxol + benzoyl-CoA = paclitaxel + CoA + H(+)
- ModelSEED rxn12020 (benzoyl-CoA:3'-N-debenzoyltaxol 3'-N-benzoyltransferase; R08171): Benzoyl-CoA + 3'-N-Debenzoyltaxol = CoA + H+ + Paclitaxel
